Glucocorticoids and neonatal brain injury: the hedgehog connection
Glucocorticoids and neonatal brain injury: the hedgehog connection. Alberto Gulino, et al. J Clin Invest. 2009 Feb 2;119(2):243-246. PMC2631307, F1

Steroid hormone synthesis starts with acetyl-CoA and leads to the formation of (pro) vitamin D3 and cholesterol. Cholesterol-derived pregnenolone is synthesized from and is the origin of all steroid hormones. Cholesterol also gives rise to oxysterols (OS), important positive mediators of Hh pathway activation. Inhibition or mutation of enzymes involved at early steps of steroid hormone biosynthesis (asterisks) blocks cholesterol and (pro) vitamin D3 production, leading to defects in Hh signaling. Progesterone induces Ihh in the uterus, androgens upregulate Shh in the developing prostate, and estrogens downregulate Shh in the prostate and Ihh and Dhh in the uterus. In this issue of the JCI, Heine and Rowitch report that GCs can modulate the Hh pathway in postnatal mice (). Proliferation of CGNPs in the cerebellar external granule layer (EGL) is physiologically promoted by Shh secreted by Purkinje cells. This process is antagonized by binding of GCs to the GR, which also leads to CGNP apoptosis. GC antagonism of Hh signaling leads to neuronal injury and aberrant cerebellar development. Shh protects CGNPs via 11βHSD2, which inactivates cortisol, Cort, and Pred, but not Dex, suggesting that it is better to use 11βHSD2-sensitive GCs to avoid neuronal injury in neonates. GCs may exert their effects via interaction with COUP-TFII: the GC-bound GR stimulates COUP-TFII–induced transactivation, while COUP-TFII represses GR transcriptional activity (). COUP-TFII is also an Hh target and modulates the expression of IGF-1, which regulates GC metabolism through 11βHSD1. Positive and negative regulators of the Hh pathway are shown in green and red, respectively.

Text mining of the figure suggests these Homo sapiens genes: SMO, CORT, SHH, GLI1, IGF1
Text mining of the figure suggests these Mus musculus genes: Os, Smo, Cort, Shh, Gli1
